Acetoxyacetylaminofluorene
Rattus norvegicus, Comparative Toxicogenomics Database, MeSH D000099

Interactions in context:
- [Acetoxyacetylaminofluorene co-treated with Diethylnitrosamine] results in increased expression of TP53 protein (PMID 10741303)

Effects on cell and tissue processes:
- Acetoxyacetylaminofluorene results in increased DNA catabolic process, in Hepatocytes, Cell Line, Tumor (PMID 6337737)
- Paraoxon inhibits the reaction [Acetoxyacetylaminofluorene results in increased DNA catabolic process], in Hepatocytes, Cell Line, Tumor (PMID 6337737)
